An enzyme

[Reaction]
- (R)-lactate + NAD+ = pyruvate + NADH + H+

[Reactions in KEGG]
- (R)-Lactate + NAD+ <=> Pyruvate + NADH + H+ (R00704)

[Substrates]
- (R)-lactate; NAD+

[Products]
- pyruvate; NADH; H+

[Pathways]
- Pyruvate metabolism (map00620)
- Metabolic pathways (map01100)
- Microbial metabolism in diverse environments (map01120)

Name of this enzyme: D-lactate dehydrogenase
EC 1.1.1.28
Class: Oxidoreductases > Acting on the CH-OH group of donors > With NAD+ or NADP+ as acceptor
Systematic name: (R)-lactate:NAD+ oxidoreductase
Also called: lactic acid dehydrogenase; lactic acid dehydrogenase; D-specific lactic dehydrogenase; D-(-)-lactate dehydrogenase (NAD+); D-lactic acid dehydrogenase; D-lactic dehydrogenase

[Orthologs]
- D-lactate dehydrogenase (ldhA, K03778): E. coli ldhA

[History]
- EC 1.1.1.28 created 1961

[References]
- DENNIS D and KAPLAN NO. D- and L-lactic acid dehydrogenases in Lactobacillus plantarum. J Biol Chem 235:810-8 (1960) PMID:13815938
